Diacylglycerol
KEGG compound C00165
Also called: Diglyceride

## Properties
  Formula: C5H6O5R2

## Reactions
  Acyl-CoA + 2-Acylglycerol <=> CoA + Diacylglycerol (R01368, EC 2.3.1.22)
  Triacylglycerol + H2O <=> Diacylglycerol + Carboxylate (R01369, EC 3.1.1.3, 3.1.1.34)
  Triacylglycerol + 3beta-Hydroxysteroid <=> Diacylglycerol + 3beta-Hydroxysteroid ester (R04055, EC 2.3.1.77)
  Diacylglycerol + H2O <=> 1-Acylglycerol + Carboxylate (R05209, EC 3.1.1.3, 3.1.1.79)
  Phosphatidylethanolamine + KDO2-lipid A <=> Diacylglycerol + KDO2-lipid A 1-(2-aminoethyl diphosphate) (R11555, EC 2.7.8.43)
  Phosphatidylethanolamine + KDO2-lipid A <=> Diacylglycerol + KDO2-lipid A 4'-(2-aminoethyl diphosphate) (R11556, EC 2.7.8.43)
  Phosphatidylethanolamine + KDO2-lipid A 1-(2-aminoethyl diphosphate) <=> Diacylglycerol + KDO2-lipid A 1,4'-bis(2-aminoethyl diphosphate) (R11557, EC 2.7.8.43)
  Phosphatidylethanolamine + 1-Dephospho-KDO2-lipid A <=> Diacylglycerol + 1-PEtN-KDO2-lipid A (R12202, EC 2.7.8.43)

## Pathways
  EGFR tyrosine kinase inhibitor resistance (map01521)
  MAPK signaling pathway (map04010)
  ErbB signaling pathway (map04012)
  Ras signaling pathway (map04014)
  Rap1 signaling pathway (map04015)
  Calcium signaling pathway (map04020)
  cAMP signaling pathway (map04024)
  Chemokine signaling pathway (map04062)
  NF-kappa B signaling pathway (map04064)
  HIF-1 signaling pathway (map04066)
  Sphingolipid signaling pathway (map04071)
  Phospholipase D signaling pathway (map04072)
  Neuroactive ligand signaling (map04082)
  Adrenergic signaling in cardiomyocytes (map04261)
  Vascular smooth muscle contraction (map04270)
  Axon regeneration (map04361)
  VEGF signaling pathway (map04370)
  Apelin signaling pathway (map04371)
  Gap junction (map04540)
  Platelet activation (map04611)
  Neutrophil extracellular trap formation (map04613)
  C-type lectin receptor signaling pathway (map04625)
  Natural killer cell mediated cytotoxicity (map04650)
  Th1 and Th2 cell differentiation (map04658)
  Th17 cell differentiation (map04659)
  T cell receptor signaling pathway (map04660)
  B cell receptor signaling pathway (map04662)
  Fc epsilon RI signaling pathway (map04664)
  Fc gamma R-mediated phagocytosis (map04666)
  Circadian entrainment (map04713)
  Thermogenesis (map04714)
  Long-term potentiation (map04720)
  Neurotrophin signaling pathway (map04722)
  Retrograde endocannabinoid signaling (map04723)
  Glutamatergic synapse (map04724)
  Cholinergic synapse (map04725)
  Serotonergic synapse (map04726)
  Dopaminergic synapse (map04728)
  Long-term depression (map04730)
  Phototransduction - fly (map04745)
  Inflammatory mediator regulation of TRP channels (map04750)
  Insulin secretion (map04911)
  GnRH signaling pathway (map04912)
  Estrogen signaling pathway (map04915)
  Melanogenesis (map04916)
  Thyroid hormone synthesis (map04918)
  Thyroid hormone signaling pathway (map04919)
  Adipocytokine signaling pathway (map04920)
  Oxytocin signaling pathway (map04921)
  Regulation of lipolysis in adipocytes (map04923)
  Aldosterone synthesis and secretion (map04925)
  Relaxin signaling pathway (map04926)
  Parathyroid hormone synthesis, secretion and action (map04928)
  GnRH secretion (map04929)
  Insulin resistance (map04931)
  AGE-RAGE signaling pathway in diabetic complications (map04933)
  Growth hormone synthesis, secretion and action (map04935)
  Endocrine and other factor-regulated calcium reabsorption (map04961)
  Salivary secretion (map04970)
  Gastric acid secretion (map04971)
  Pancreatic secretion (map04972)
  Carbohydrate digestion and absorption (map04973)
  Fat digestion and absorption (map04975)
  Parkinson disease (map05012)
  Spinocerebellar ataxia (map05017)
  Pathways of neurodegeneration - multiple diseases (map05022)
  Vibrio cholerae infection (map05110)
  Shigellosis (map05131)
  African trypanosomiasis (map05143)
  Amoebiasis (map05146)
  Human cytomegalovirus infection (map05163)
  Kaposi sarcoma-associated herpesvirus infection (map05167)
  Human immunodeficiency virus 1 infection (map05170)
  Coronavirus disease - COVID-19 (map05171)
  Pathways in cancer (map05200)
  Glioma (map05214)
  Non-small cell lung cancer (map05223)
  Hepatocellular carcinoma (map05225)
  Choline metabolism in cancer (map05231)
  PD-L1 expression and PD-1 checkpoint pathway in cancer (map05235)
  Diabetic cardiomyopathy (map05415)

## Networks
  Human cytomegalovirus (HCMV) (nt06167)
  Calcium signaling (cancer) (nt06220)
  Hepatocellular carcinoma (nt06263)
  Non-small cell lung cancer (nt06266)
  TRH-TSH-TH signaling (nt06322)
  KISS1-GnRH-LH/FSH-E2 signaling (nt06323)

## Classification
  Lipids > GL  Glycerolipids > GL02 Diradylglycerols > GL0201 Diacylglycerols

## Comment
  Generic compound in reaction hierarchy
  Including 1,2-Diacyl-sn-glycerol and 2,3-Diacyl-sn-glycerol

## Cross-references
  PubChem: 3465
  ChEBI: 18035
